Organism: Homo sapiens
Source: HGNC, mainclass

Members (6):
1. GTF3C1, GTF3C2, GTF3C3, GTF3C4, GTF3C5, GTF3C6

Category: General transcription factor IIIC complex subunits